KdgR - Thermotogales
Thermotogales, RegPrecise 3

Biological process: Glucuronate utilization
Effector: 2-keto-3-deoxygluconate
Regulator family: IclR
Regulator type: Transcription factor
Regulation mode: repressor
Genomes: Thermotoga sp. RQ2 (10 genes); Thermotoga maritima MSB8 (19 genes); Thermotoga neapolitana DSM 4359 (11 genes); Thermotoga petrophila RKU-1 (19 genes); Thermotoga naphthophila RKU-10 (19 genes)
Most common sites: TGTGAAAGGAACTTTCAAA, TGAGAAAACCATTTTCAAA, TTTGAAAATGGTTTTCTCA, TTTGAAAGTTCCTTTCACA, TTTGAAATAATCTTTTACA, TGTAAAAGATTATTTCAAA

Regulated gene orthologs, most conserved first:
- xtpF (Xylan oligosaccharide ABC transporter, permease component 1): 5 of 5 genomes (TRQ2_0886, TM0060, CTN_0634, Tpet_0864, Tnap_0690)
- xtpG (Xylan oligosaccharide ABC transporter, permease component 2): 5 of 5 genomes (TRQ2_0887, TM0059, CTN_0635, Tpet_0865, Tnap_0689)
- xtpK (Xylan oligosaccharide ABC transporter, ATP-binding protein 1): 5 of 5 genomes (TRQ2_0888, TM0058, CTN_0636, Tpet_0866, Tnap_0688)
- xtpL (Xylan oligosaccharide ABC transporter, ATP-binding protein 2): 5 of 5 genomes (TRQ2_0889, TM0057, CTN_0637, Tpet_0867, Tnap_0687)
- xtpE (Xylan oligosaccharide ABC transporter, substrate-binding component): 5 of 5 genomes (TRQ2_0890, TM0056, CTN_0638, Tpet_0868, Tnap_0686)
- aguA (Alpha-glucuronidase (EC 3.2.1.139)): 5 of 5 genomes (TRQ2_0891, TM0055, CTN_0639, Tpet_0869, Tnap_0685)
- uxaC (Uronate isomerase (EC 5.3.1.12)): 5 of 5 genomes (TRQ2_0883, TM0064, CTN_0630, Tpet_0860, Tnap_0694)
- kdgR (Predicted 2-keto-3-deoxygluconate-responsive regulator of glucuronate utilization, IclR family): 5 of 5 genomes (TRQ2_0882, TM0065, CTN_0629, Tpet_0859, Tnap_0695)
- xynA1 (Endo-1,4-beta-xylanase A precursor (EC 3.2.1.8)): 5 of 5 genomes (TRQ2_0885, TM0061, CTN_0632, Tpet_0863, Tnap_0691)
- cenC (Carbohydrate-binding CenC domain protein): 3 of 5 genomes (TM0062, Tpet_0862, Tnap_0692)
- xloE (Xylose oligosaccharides ABC transporter, sugar-binding protein): 3 of 5 genomes (TM0071, Tpet_0853, Tnap_0701)
- xloF (Xylose oligosaccharides ABC transporter, permease protein 1): 3 of 5 genomes (TM0072, Tpet_0852, Tnap_0702)
- xloG (Xylose oligosaccharides ABC transporter, permease protein 2): 3 of 5 genomes (TM0073, Tpet_0851, Tnap_0703)
- xloK (Xylose oligosaccharides ABC transporter, ATP-binding protein 1): 3 of 5 genomes (TM0074, Tpet_0850, Tnap_0704)
- xloL (Xylose oligosaccharides ABC transporter, ATP-binding protein 2): 3 of 5 genomes (TM0075, Tpet_0849, Tnap_0705)
- xyl3 (Beta-xylosidase (EC 3.2.1.37)): 3 of 5 genomes (TM0076, Tpet_0848, Tnap_0706)
- axeA (Acetyl xylan esterase (EC 3.1.1.41)): 3 of 5 genomes (TM0077, Tpet_0847, Tnap_0707)
- xynB (Endo-1,4-beta-xylanase B ( EC 3.2.1.8 )): 3 of 5 genomes (TM0070, Tpet_0854, Tnap_0700)
